Cxcl14 (MGI:MGI:1888514)
GO-CAM causal activity model. Organism: Mus musculus.

Annotated activities:
- Cxcl14 acts causally upstream of or within positive regulation of natural killer cell chemotaxis [PMID 23688424]
- Cxcl14 acts causally upstream of or within inner ear development [PMID 21795542]
- Cxcl14 acts causally upstream of or within negative regulation of myoblast differentiation [PMID 23844157]